mmu-miR-466k
Mus musculus, miRTarBase

Content: experimentally tested microRNA to target interactions; genes are those of the organism named

Weak evidence from HITS-CLIP, PMID 19536157 (56):
Trp53i11, Rara, Adamts14, Psd3, Tns4, Xpr1, Nr4a2, Tspan18, Iffo2, Mrgpre, Shisa6, Rassf2, Slc22a8, Rab11fip1, Hoxc8, Prex2, Lhx6, Rorb, Zfand2a, Napb, Ca10, Tacr1, Pirt, Adgra1, Slc7a1,
Stk10, Gna13, Tbx15, Zfp39, D630045J12Rik, Steap2, Rab3c, Prelid3a, Ssr1, Sfrp1, Adra1b, Ptprb, Ptpre, Cd33, Acsm2, Efcab14, Magee2, Phactr3, Eogt, Kcnc1, Pcdh17, Ncam1, Uncx, Clec7a, Lpp,
Reps2, Pik3r5, Vps37a, Zfp488, Znrf3, Slc31a2

Weak evidence from HITS-CLIP, PMID 21258322 (54):
Aptx, Sema6a, Gdpgp1, Nbeal1, Snap23, Mylk4, Fbxl17, Pstpip2, Snai2, Insig2, C5ar2, Bend3, Tmem236, Neurod2, Nfat5, St18, Fsd1l, Snap25, Iqgap2, Rab9b, Samd7, Acot2, Iars1, Vps33b, Zfp607b,
Lrrc32, Asxl2, Commd7, Dzank1, Tyw3, Foxk1, Rasal2, Tmod2, Dmd, Fam107a, Trim65, Ascl4, Ly96, Lcp2, Epas1, Sike1, Tgfb2, Ubtf, Dhdh, B4galt6, Tmem132b, Zfp92, Kcnip3, Jarid2, 4921509C19Rik,
Psd2, Slc5a8, Mbnl3, Baz2b

Weak evidence from HITS-CLIP, PMID 23142080 (28):
Zfp931, Pld5, Sox1, Cdk13, Igsf11, Zfhx3, Smarca2, Nedd4l, Fblim1, Bnc2, Ddx6, Egfl6, Opcml, Tmem245, Nab2, Prss42, Dgkg, Xk, Prdm12, Tbc1d30, Rsph4a, Vdr, Mocs1, Lnpk, Epha4,
Calcr, Gm14326, Mapkbp1

Weak evidence from HITS-CLIP, PMID 23597149 (155):
Abcc9, Ackr4, Adamts17, Akap10, Ap1ar, Asb13, Atp2b3, Barhl2, Bcl2, Bcl2l11, Cacna2d2, Camk1d, Cask, Casp8, Cd2ap, Cd4, Cdh12, Ceacam1, Cer1, Chst2, Clvs1, Cnih3, Cntn3, Cox15, Creg2,
Csf2ra, Cxcl15, Dhfr, Dmrta1, Dnaaf5, Dnase1l3, Dnlz, Draxin, Ebf3, Elfn1, Elovl6, Epha7, Fam169b, Fbrs, Flrt1, Frmd5, Gatc, Gfra2, Gm14137, Gm4841, Gnal, Gria3, Grid1, Grik3, Has2,
Havcr2, Hpca, Ifi44, Igf2, Iglon5, Il18r1, Itga11, Itga9, Kank2, Kcnj16, Kif1a, L1cam, Lbp, Lifr, Lin7a, Lrrc61, Lrrn4cl, Ly6g6c, Mafb, Man2a2, Map3k7, Mapk11, Mcidas, Mdm2, Micall1,
Mlec, Mon1b, Mup18, Nab1, Nat8l, Ncan, Ngfr, Nkx2-9, Nmnat2, Npr3, Nrbp2, Nsun3, Nwd1, Oxtr, Pacsin2, Pappa2, Pcdh10, Pclo, Pdxk, Pgm5, Plcb1, Podn, Ppp1r16b, Ppp1r1c, Prdm8,
Proser3, Prrc2b, Rfx3, Rhou, Rnasel, Rpusd2, Runx1, Runx1t1, Runx3, Saa4, Scd3, Sh2d2a, Shroom3, Sim1, Ski, Slc1a2, Slc25a12, Slc25a21, Slc39a14, Slc6a17, Slc6a6, Slc8a1, Slc8a3, Smo, Snx12,
Sp9, Srgap3, St8sia1, Stxbp4, Stxbp5l, Supt7l, Syn3, Tacr2, Tfap2b, Thsd4, Tmco1, Tmem151b, Tmem47, Tnfrsf13c, Trpc7, Trpm3, Unc13b, Unc5d, Unc93a, Urb2, Wars2, Wdr46, Wrn, Xrcc3, Zeb2,
Zfp248, Zfp329, Zfp449, Zfp641, Zscan29

Weak evidence from HITS-CLIP, PMID 25083871 (116):
Acss1, Adarb2, Ado, Agtrap, Akap7, Ank2, Apba1, Aplnr, Appl1, Asah2, Asap3, Atxn1, Bltp3b, Calcoco1, Cap2, Ccdc85a, Ccna2, Ccpg1, Cd1d1, Cd274, Cd28, Cdh20, Cdk7, Cds2, Ceacam18,
Chrnb4, Chrnd, Cnksr2, Cradd, D630003M21Rik, Drp2, E2f8, Ece1, Ehd3, Ehhadh, Entpd1, Etv3, Evi2b, Fech, Flnb, Frk, Gabpb2, Gcnt4, Gfod1, Gfpt1, Gnb4, Gramd1c, Greb1, Grk3, Gtf2h2,
Hif1an, Hspb7, Htt, Igf1r, Ildr2, Insr, Kcnj1, Klhl13, Klhl23, Kmt5b, Krt222, Lrtm2, Ltf, Maf, Man1c1, Mavs, Mfap3l, Ms4a5, Mtmr12, Muc13, Nat8f2, Nat8f4, Neu1, Nfatc1, Nid1,
Nkap, Nqo2, Nxpe3, Oacyl, Onecut2, Oprm1, Oxsm, P4ha3, Pdcd4, Pogk, Prkcd, Prkci, Ptgdr, Pura, Rab6b, Rabgap1, Rasa2, Rgs9bp, Rhobtb1, Scn2a, Sema5a, Sema5b, Six4, Slc17a5, Slc24a2,
Slc30a10, Slc4a4, Smpd4, Synj2bp, Syt15, Tbx22, Terf2ip, Tet2, Tiprl, Tmem26, Vsnl1, Zfp169, Zfp46, Zfp68, Zfp691, Zfp74
